Organism: Gracilaria gracilis (Red alga)

Member: Triosephosphate isomerase, cytosolic, gene TPI1, UniProt P48492, EC 5.3.1.1
  D-glyceraldehyde 3-phosphate = dihydroxyacetone phosphate [RHEA:18585]
  Location: Cytoplasm

Pathway: gluconeogenesis (carbohydrate biosynthesis) in Gracilaria gracilis (Red alga).
